Reaction: S-adenosyl-L-homocysteine + a guaiacol + H(+) = S-adenosyl-L-methionine + a catechol
Mass and charge balanced.
Compounds:
- S-adenosyl-L-homocysteine (MNXM1102167; chebi:57856), C14H20N6O5S, charge 0, SMILES NC1=NC=NC2=C1N=CN2[C@@H]1O[C@H](CSCC[C@H]([NH3+])C(=O)[O-])[C@@H](O)[C@H]1O
- a guaiacol (MNXM174337; chebi:134251), C7H4O2*4, charge 0, SMILES [*]C1=C([*])C([*])=C(OC)C(O)=C1[*]
- H(+) (MNXM1; mnx:PROTON), H, charge 1, SMILES [H+]
- S-adenosyl-L-methionine (MNXM1363767; chebi:59789), C15H23N6O5S, charge 1, SMILES C[S+](CC[C@H]([NH3+])C(=O)[O-])C[C@H]1O[C@@H](N2C=NC3=C2N=CN=C3N)[C@H](O)[C@@H]1O
- a catechol (MNXM16588; chebi:33566), C6H2O2*4, charge 0, SMILES [*]C1=C([*])C(O)=C(O)C([*])=C1[*]

The same reaction in each source database:
- Rhea: a catechol + S-adenosyl-L-methionine = a guaiacol + S-adenosyl-L-homocysteine + H(+)
- ModelSEED: S-Adenosyl-L-methionine + Catechols = S-Adenosyl-homocysteine + H+ + Guaiacols

Names: MB-COMT (membrane-bound form of catechol-O-methyltransferase); CATECHOL-O-METHYLTRANSFERASE-RXN.c; COMT I; COMT II; S-COMT (soluble form of catechol-O-methyltransferase); S-adenosyl-L-methionine:catechol O-methyltransferase; catechol O-methyltransferase; catechol methyltransferase; catecholamine O-methyltransferase
EC numbers: 2.1.1.6 (catechol O-methyltransferase)
Source identifiers: Rhea 17877, ModelSEED rxn19265
MetaNetX MNXR165911
